CDH1-SKP2 complex

Organism: Homo sapiens

Subunits:
Cadherin-1 (CDH1, UniProt P12830). E-Cad/CTF2 promotes non-amyloidogenic degradation of Abeta precursors. Has a strong inhibitory effect on APP C99 and C83 production
S-phase kinase-associated protein 2 (SKP2, UniProt Q13309). Substrate recognition component of a SCF (SKP1-CUL1-F-box protein) E3 ubiquitin-protein ligase complex which mediates the ubiquitination and subsequent proteasomal degradation of target proteins involved in cell cycle progression, signal transduction and transcription. Specifically recognizes phosphorylated CDKN1B/p27kip and is involved in regulation of G1/S transition. Degradation of CDKN1B/p27kip also requires CKS1. Recognizes target proteins ORC1, CDT1, RBL2, KMT2A/MLL1, CDK9, RAG2, FOXO1, UBP43, and probably MYC, TOB1 and TAL1. Degradation of TAL1 also requires STUB1. Recognizes CDKN1A in association with CCNE1 or CCNE2 and CDK2. Promotes ubiquitination and destruction of CDH1 in a CK1-Dependent Manner, thereby regulating cell migration.